Equation: D-maltose + phosphate = beta-D-glucose 1-phosphate + D-glucose
Participants:
- D-maltose [maltose]: CHEBI:17306; formula C12H22O11, charge 0; SMILES OC[C@H]1O[C@H](O[C@H]2[C@H](O)[C@@H](O)C(O)O[C@@H]2CO)[C@H](O)[C@@H](O)[C@@H]1O
- phosphate [hydrogenphosphate]: CHEBI:43474; formula HO4P, charge -2; SMILES O=P([O-])([O-])O
- beta-D-glucose 1-phosphate [β-D-glucose 1-phosphate(2−)]: CHEBI:57684; formula C6H11O9P, charge -2; SMILES O=P([O-])([O-])O[C@@H]1O[C@H](CO)[C@@H](O)[C@H](O)[C@H]1O
- D-glucose [D-glucopyranose]: CHEBI:4167; formula C6H12O6, charge 0; SMILES OC[C@H]1OC(O)[C@H](O)[C@@H](O)[C@@H]1O
Reaction SMILES (left to right): OC[C@H]1O[C@H](O[C@H]2[C@H](O)[C@@H](O)C(O)O[C@@H]2CO)[C@H](O)[C@@H](O)[C@@H]1O.O=P([O-])([O-])O>>O=P([O-])([O-])O[C@@H]1O[C@H](CO)[C@@H](O)[C@H](O)[C@H]1O.OC[C@H]1OC(O)[C@H](O)[C@@H](O)[C@@H]1O
Status: approved, chemically balanced.

Enzymes curated in Swiss-Prot (2 proteins, 2 organisms):
- Enterococcus faecalis (strain TX4000 / JH2-2): malP (E6ENP7; experimental; PMID:23490043)
- Bacillus subtilis (strain 168): mdxK (O06993)

Literature: PMID:22940176, PMID:12999827, PMID:23490043, PMID:2143366

Enzyme classification: EC 2.4.1.8, maltose phosphorylase
Gene Ontology function: GO:0050082 maltose phosphorylase activity
Cross-references: MetaCyc MALTOSE-PHOSPHORYLASE-RXN; KEGG R01555
Rhea entry RHEA:21116.
